Left side:
- prostaglandin F2alpha [prostaglandin F2α(1−)] (outside): CHEBI:57404; formula C20H33O5, charge -1; SMILES CCCCC[C@H](O)/C=C/[C@@H]1[C@@H](C/C=C\CCCC(=O)[O-])[C@@H](O)C[C@H]1O
- 2-oxoglutarate [2-oxoglutarate(2−)] (inside): CHEBI:16810; formula C5H4O5, charge -2; SMILES O=C([O-])CCC(=O)C(=O)[O-]
Right side:
- prostaglandin F2alpha [prostaglandin F2α(1−)] (inside): CHEBI:57404; formula C20H33O5, charge -1; SMILES CCCCC[C@H](O)/C=C/[C@@H]1[C@@H](C/C=C\CCCC(=O)[O-])[C@@H](O)C[C@H]1O
- 2-oxoglutarate [2-oxoglutarate(2−)] (outside): CHEBI:16810; formula C5H4O5, charge -2; SMILES O=C([O-])CCC(=O)C(=O)[O-]
Reaction SMILES (left to right): CCCCC[C@H](O)/C=C/[C@@H]1[C@@H](C/C=C\CCCC(=O)[O-])[C@@H](O)C[C@H]1O.O=C([O-])CCC(=O)C(=O)[O-]>>CCCCC[C@H](O)/C=C/[C@@H]1[C@@H](C/C=C\CCCC(=O)[O-])[C@@H](O)C[C@H]1O.O=C([O-])CCC(=O)C(=O)[O-]
Status: approved, transport across a membrane, chemically balanced.

Enzymes curated in Swiss-Prot (7 proteins, 7 organisms):
- Homo sapiens (Human): SLC22A8, Organic anion transporter 3 (Q8TCC7; curator inference; PMID:11907186)
- Macaca fascicularis (Crab-eating macaque) (Cynomolgus monkey): SLC22A8, Organic anion transporter 3 (Q4W8A2; by similarity)
- Mus musculus (Mouse): Slc22a8, Organic anion transporter 3 (O88909; curator inference; PMID:15100168)
- Oryctolagus cuniculus (Rabbit): SLC22A8, Organic anion transporter 3 (Q8HY24; by similarity)
- Pongo abelii (Sumatran orangutan) (Pongo pygmaeus abelii): SLC22A8, Organic anion transporter 3 (Q5R9C4; by similarity)
- Rattus norvegicus (Rat): Slc22a8, Organic anion transporter 3 (Q9R1U7; by similarity)
- Sus scrofa (Pig): SLC22A8, Organic anion transporter 3 (Q70BM6; by similarity)

Literature: PMID:15100168

These participants make up RHEA:72507: prostaglandin F2alpha(out) + 2-oxoglutarate(in) = prostaglandin F2alpha(in) + 2-oxoglutarate(out)
